Reaction class: C1y-C2x:X-*:C1y+C1y-C1y+C2y; C1y-C2y:*-*:C1y+C1y+X-C1y+C2x+X
KEGG reaction class RC01353 (atom-type changes at the reaction centre, the different atoms and the matched atoms)

Substrate-product pairs:
* gamma-Pentachlorocyclohexene / 1,3,4,6-Tetrachloro-1,4-cyclohexadiene
* gamma-Pentachlorocyclohexene / Lindane

Reactions:
* Lindane <=> gamma-Pentachlorocyclohexene + Hydrochloric acid (R05386)
* gamma-Pentachlorocyclohexene <=> 1,3,4,6-Tetrachloro-1,4-cyclohexadiene + Hydrochloric acid (R05387)

Pathways:
* Chlorocyclohexane and chlorobenzene degradation (rn00361)
* Microbial metabolism in diverse environments (rn01120)

Orthologs:
* gamma-hexachlorocyclohexane dehydrochlorinase [EC:4.5.1.-] (K15236)
